Candidate Homo sapiens genes, from OCR of the figure and alias matching: CD44, CXCR4, CXCL12
Candidate Mus musculus genes, from OCR of the figure and alias matching: Cd44, Cxcr4, Cxcl12

Caption: Graphical summary of the molecular mechanisms. CD44 fostered HCC cell migration and invasion by activating the AKT/ERK signaling pathway to upregulate CXCR4 expression. AKT, protein kinase B; ERK, extracellular signal-regulated kinase.
Paper: CD44 potentiates hepatocellular carcinoma migration and extrahepatic metastases via the AKT/ERK signaling CXCR4 axis. Peiyi Xie, et al. Ann Transl Med. 2022 Jun;10(12):689. PMC9279758, F6
Pathway figure: CD44 potentiates hepatocellular carcinoma migration and extrahepatic metastases via the AKT/ERK signaling CXCR4 axis
